Target: CDS2
Organism: Homo sapiens
Identifier: O95674
Protein name: Phosphatidate cytidylyltransferase 2

Regulation collected from pathway and interaction resources:
1. AR (Androgen receptor) regulates transcription of CDS2 [HTRIdb; PMID 20610535]
2. hsa-miR-16 targets the mRNA of CDS2 [miRTarBase; PMID 23941513]

Intercellular roles and location: intracellular, transmembrane